Curated chemical-gene interactions, Comparative Toxicogenomics Database
Organism: Homo sapiens

The compound analog results in decreased activity of protein:
- ACHE, CA1, CA2 (PMID 29131470)

Compound: thiosemicarbazide (MeSH C005151)
